Caption: Long-term repopulating hematopoietic progenitors (LSK-flt3−) progress through LSK-flt3+ progenitors which branch into myeloid (MP) and lymphoid (LP) progenitors. For DC development, MP yield the macrophage-DC progenitor (MDP) and common DC progenitor (CDP). In Flt3L-mediated DC development during homeostasis, the CDP yields plasmacytoid DC (pDC) and pre-cDC, the immediate precursors of conventional DC (cDC) and some tissue DC (tDC). Estradiol (E)/ERα signaling decreases the number of DC that develop along this pathway (blue dashed circle). In the GM-CSF-driven pathway, MP give rise to MDP and monocytes that differentiate to populations of inflammatory DC and some tDC. Estradiol/ERα signaling promotes this developmental pathway (red solid circle). LP also yield some DC populations in vivo (not shown). This figure was adapted from ().
Paper: Estrogen receptors regulate an inflammatory pathway of dendritic cell differentiation: mechanisms and implications for immunity. Susan Kovats. Horm Behav. ;62(3):254-262. PMC3415586, F1
Pathway figure: Estrogen receptors regulate an inflammatory pathway of dendritic cell differentiation: mechanisms and implications for immunity
